# C2b-C2c:*-X:C2b+C4a-C2b+C4a
KEGG reaction class RC01400 (atom-type changes at the reaction centre, the different atoms and the matched atoms)

[Substrate-product pairs]
2-Hydroxymuconate semialdehyde / 5-Chloro-2-hydroxymuconic semialdehyde

[Reactions]
5-Chloro-2-hydroxymuconic semialdehyde + H+ <=> 2-Hydroxymuconate semialdehyde + Cl- (R05504)

[Pathways]
Chlorocyclohexane and chlorobenzene degradation (rn00361)
Metabolic pathways (rn01100)
Microbial metabolism in diverse environments (rn01120)
